# serine hydrolase
KEGG ortholog K07002
Symbol: RBBP9
EC: 3.-.-.-

Functional classification:
KEGG Orthology (KO) > Not Included in Pathway or Brite > Unclassified: metabolism > Enzymes with EC numbers

Genes in model organisms:
Homo sapiens (human): RBBP9
Mus musculus (house mouse): Rbbp9
Bacillus subtilis subsp. subtilis 168: ydeN
Rattus norvegicus (rat): Rbbp9
Danio rerio (zebrafish): rbbp9
Pseudomonas aeruginosa PAO1: PA0201

Cross-references:
COG: COG3545

References:
Woitach JT et al. A retinoblastoma-binding protein that affects cell-cycle control and confers transforming ability. Nat Genet 19:371-4 (1998) PMID:9697699
